L-methionine biosynthesis I

Source: MetaCyc pathway diagram

Identifier: HOMOSER-METSYN-PWY

Processes:
1. succinyl-CoA + L-homoserine => coenzyme A + O-succinyl-L-homoserine
   catalysed by: MetA (inhibited by met, diethylpyrocarbonate, SAM, α-methylmethionine, iodoacetamide)
2. cys + O-succinyl-L-homoserine => L-cystathionine + H+ + succinate
   catalysed by: cystathionine γ-synthase; MetB
3. L-cystathionine => L-homocysteine + 2-aminoprop-2-enoate
   catalysed by: L-cystathione β-lyase / β L-selenocystathionase
4. 2-aminoprop-2-enoate => 2-iminopropanoate
5. H2O + 2-iminopropanoate => ammonium + pyruvate
   catalysed by: RidA
6. L-homocysteine + a 5-methyltetrahydrofolate => a tetrahydrofolate + met
   catalysed by: MetH; methionine synthase; MetE; MetH (needs or is activated by Zn2+, methylcobalamin) (inhibited by tetrahydropteroyl mono-L-glutamate, met)
7. 5-methyltetrahydropteroyl tri-L-glutamate + L-homocysteine <=> met + tetrahydropteroyl tri-L-glutamate
   catalysed by: MetE; homocysteine methyltransferase; methionine synthase; MetE [extracellular region] (needs or is activated by Zn2+ [extracellular region]) (inhibited by tetrahydropteroyl-α-glutamylglutamate [extracellular region], EDTA [extracellular region], pteroyl-γ-glutamyl-γ-glutamylglutamate [extracellular region], 5-methyl-tetrahydropteroyl-α-glutamylglutamate [extracellular region]); MetE (inhibited by phosphate, EDTA)
